Heme O biosynthesis in Staphylococcus aureus (strain Mu50 / ATCC 700699)

Class: Porphyrin-containing compound metabolism

Sub-pathway: heme O from protoheme
Step 1 of 1: Protoheme IX farnesyltransferase, gene ctaB (SAV1116), UniProt Q99UY7, EC 2.5.1.141
  heme b + (2E,6E)-farnesyl diphosphate + H2O = Fe(II)-heme o + diphosphate [RHEA:28070]
  Location: Cell membrane; Multi-pass membrane protein
  Evidence for the pathway: by sequence model
